PIGV, phosphatidylinositol glycan anchor biosynthesis, class V (Macaca mulatta)

Lipid-related gene in the LIPID MAPS Proteome Database (LMP014555). Gene ID 714898. UniProt F7DX39.

Alternate names: phosphatidylinositol glycan anchor biosynthesis, class V;
Map Location: chromosome:1
KEGG pathways: Glycosylphosphatidylinositol(GPI)-anchor biosynthesis; GPI-anchor biosynthesis, core oligosaccharide; Metabolic pathways
GO function: mannosyltransferase activity (IEA)
GO process: GPI anchor biosynthetic process (IEA)
GO component: endoplasmic reticulum membrane (IEA)
Domains: GPI_Mannosyltransferase_2